Olfr492 (MGI:MGI:3030326)
Organism: Mus musculus
Type: Gene Ontology causal activity model

Annotated activities:
- Or5p67 acts causally upstream of or within G protein-coupled receptor signaling pathway [PMID 14611657]
- Or5p67 acts causally upstream of or within sensory perception of smell [PMID 14611657]
- Or5p67 has olfactory receptor activity [PMID 14611657]
Other statements:
- Or5p67 (located in membrane) [PMID 14611657]